Pathway: menaquinone biosynthesis
Organism: Histophilus somni (strain 2336) (Haemophilus somnus)

Class: Quinol/quinone metabolism

Member: 2-succinyl-5-enolpyruvyl-6-hydroxy-3-cyclohexene-1-carboxylate synthase, gene menD (HSM_0968), UniProt B0UT51, EC 2.2.1.9
  isochorismate + 2-oxoglutarate + H(+) = 5-enolpyruvoyl-6-hydroxy-2-succinyl-cyclohex-3-ene-1-carboxylate + CO2 [RHEA:25593]
  Cofactors: Mg(2+), Mn(2+), thiamine diphosphate
  Function: Catalyzes the thiamine diphosphate-dependent decarboxylation of 2-oxoglutarate and the subsequent addition of the resulting succinic semialdehyde-thiamine pyrophosphate anion to isochorismate to yield 2-succinyl-5-enolpyruvyl-6-hydroxy-3-cyclohexene-1-carboxylate (SEPHCHC).
  Evidence for the pathway: by sequence model
